Operon: rplKAJL-rpoBC
Species: Escherichia coli K-12 MG1655
Database: RegulonDB 14.5
Location: 4178447-4189573, forward strand
Promoter sequences: the transcription start is the capital letter

Genes in order:
1. rplK (b3983): 50S ribosomal subunit protein L11
2. rplA (b3984): 50S ribosomal subunit protein L1
3. rplJ (b3985): 50S ribosomal subunit protein L10
4. rplL (b3986): 50S ribosomal subunit protein L12
5. rpoB (b3987): RNA polymerase subunit β
6. rpoC (b3988): RNA polymerase subunit β'

Transcription units:
- rplK, rplA, rplJ, rplL, rpoB, rpoC, from promoter rplKp, start -93 from rplK, sequence cgatcaaaaaagcggcgatttaatcgttgcacaaggcgtgagattggaatacaatttcgcGccttttgtttttatgggcct; repressed by DksA-ppGpp, RplA; ends at a mapped terminator. Strong evidence, PMID 1825852, 377281, 6325390, 31964733.
- rpoB, rpoC, from promoter rpoBp, start -182 from rpoB, sequence aaggcgccagtagcgtttcacactgtttgactactgctgtgcctttcaatgcttgtttctAtcgacgacttaatatactgc; ends at a mapped terminator. Strong evidence, PMID 6158044, 6296152, 31964733.
- rplL, from promoter rplLp. Weak evidence, PMID 6325390.
- rplJ, rplL, rpoB, rpoC, from promoter rplJp, start -373 from rplJ, sequence ctgagcgcttctgtaaactaatgcctttacgtgggcggtgattttgtctacaatcttaccCccacgtataatgcttaatgc; repressed by DksA-ppGpp; ends at a mapped terminator. Strong evidence, PMID 6292159, 6158044, 377281, 6325390, 31964733.
